Organism: Homo sapiens

Regulation collected from pathway and interaction resources:
E2F4 (Transcription factor E2F4) regulates transcription of [this gene product] [HTRIdb; PMID 17531812]
FOXP3 (Forkhead box protein P3) regulates transcription of [this gene product] [HTRIdb; PMID 20554955]
TP73 (Tumor protein p73) regulates transcription of [this gene product] [HTRIdb; PMID 21245298]

Intercellular roles and location: intracellular

Target: BNC2
Identifier: Q6ZN30
Protein name: Zinc finger protein basonuclin-2